Anthracene (fungal): biotransformation pathway (enviPath, EAWAG-BBD)

Anthracene is a common polycyclic aromatic hydrocarbon (PAH). Although anthracene itself is not carcinogenic, its biodegradation and metabolism are of interest because the same type of fused ring structures are found in higher molecular weight PAHs such as benz[a]anthracene and benzo[a]pyrene, which are carcinogenic. Anthracene and other PAHs are found in crude oil, coal tar and creosote. They are also formed via pyrosynthesis during incomplete combustion. Following fractional distillation of coal tar, the fraction boiling above 270° C is known as "anthracene oil." In addition to anthracene, anthracene oil also contains phenanthrene, fluorene, fluoranthene, pyrene and carbazole. Bacteria can degrade anthracene, as shown elsewhere. Fungi also can degrade anthracene. White rot fungi often prepare aromatic compounds for ring cleavage by first converting them to quinones. The initial oxidation of anthracene (to 9,10-anthraquinone), benzo[a]pyrene (Haemmerli, et al., 1986) and several other PAHs is catalyzed by lignin peroxidases from Phanerochaete chrysporium, Bjerkandera sp. strain BOS55 (Field, J.A. et al., Enzyme and Micro. Tech. 18:300-308, 1996) and other white rot fungi. Manganese peroxidases, another family of lignin degrading peroxidases produced by white rot fungi, can also oxidize anthracene (Eibes et al., 1986). Laccases, copper-containing enzymes that are also involved in lignin degradation by Trametes versicolor, have also been shown to oxidize anthracene (Collins et al., 1986). Not all white rot fungi produce laccases. P. chrysosporium can completely mineralize anthracene. It cleaves 9,10-anthraquinone to phthalate and, here proposed, catechol, though o-benzoquinone or aliphatic compounds are also possible (Hammel et al., 1991). Not all fungi that metabolize anthracene completely mineralize it. Others detoxify anthracene by conjugation followed by secretion. Cunninghamella elegans oxidizes anthracene to anthracene-1,2-oxide using a cytochrome P450 monooxygenase ([http://www.ncbi.nlm.nih.gov/pubmed/9451829|Cerniglia, 1997]). This can be further oxidized to anthracene-trans-1,2-dihydrodiol (Cerniglia and Yang, 1983), or oxidized to 1-anthrol non-enzymatically. 1-Anthrol can form conjugates with xylose, glucuronate and sulfate (Sutherland et al., Myco. Res., 96: 509-517, 1992).

Transformation steps:
1. Anthracene (C1=CC2=C(C=C1)C=C3C=CC=CC3=C2) => 9,10-Anthraquinone (C1=CC2=C(C=C1)C(=O)C3=C(C=CC=C3)C2=O)
2. Anthracene (C1=CC2=C(C=C1)C=C3C=CC=CC3=C2) => 9,10-Anthraquinone (C1=CC2=C(C=C1)C(=O)C3=C(C=CC=C3)C2=O)
3. Anthracene (C1=CC2=C(C=C1)C=C3C=CC=CC3=C2) => 9,10-Anthraquinone (C1=CC2=C(C=C1)C(=O)C3=C(C=CC=C3)C2=O)
4. 9,10-Anthraquinone (C1=CC2=C(C=C1)C(=O)C3=C(C=CC=C3)C2=O) => Catechol (C1=CC(=C(C=C1)O)O)